Organism: Homo sapiens

Complexes listed under this subunit:
- [this subunit] x4, NCF4 x4 [PDB; PDB:1oey]

Subunit: NCF2